TLR7 (toll like receptor 7)
Homo sapiens, PhosphoSitePlus regulatory sites

Protein type: Membrane protein, integral
UniProt: Q9NYK1

Modified sites with a known effect (1):
- Y1024 phosphorylation: TNPQAHPyFWQCLKN | domain TIR | function: ubiquitination; intracellular localization; phosphorylation | process: transcription, inhibited; signaling pathway regulation | note: inhibits ubiquitination of itself, regulates NF-kB phosphorylation and TLR7/NF-kB signaling | PMID 34936223
